Complex: MutLbeta endonuclease complex
Organism: Saccharomyces cerevisiae S288C
Complex Portal accession: CPX-1667
Also called: MLH1-MLH2 heterodimer; MLH1/MLH2 complex

Mn2+-dependent endonuclease which nicks a DNA strand containing a pre-existing nick, presumably to provide an entry site for a mispair excision reaction. Required for DNA mismatch repair (MMR), correcting base-base mismatches and insertion-deletion loops resulting from DNA replication, DNA damage or from recombination events between non-identical sequences during meiosis. ATP binding induces a conformational change in the MSH2-MSH6 (CPX-1037) and MSH2-MSH3 (CPX-1036) complexes which converts these to a clamp form that slides along the DNA and leads to recruitment of MutLalpha (CPX-1666) , MutLbeta and MLH1-MLH3 (CPX-1668).. This complex has been proposed to be an accessory factor that acts in conjunction with MLH1-PMS1 (CPX-1666) in maintaining the genetic stability of simple sequence repeats, by suppressing recombination between slightly divergent or homeologous DNA sequences, and in the repair of heteroduplex sites present in meiotic recombination intermediates. It may play a role in regulating between different crossover pathways.

Gene Ontology: MutLbeta complex (GO:0032390); nucleus (GO:0005634); meiotic mismatch repair (GO:0000710); endonuclease activity (GO:0004519); ATP binding (GO:0005524); mismatched DNA binding (GO:0030983); ATPase activity (GO:0016887)

Components:
- MLH1 (DNA mismatch repair protein MLH1, UniProt P38920)
- MLH2 (DNA mismatch repair protein MLH2, UniProt Q07980)

Evidence: physical interaction evidence used in manual assertion (ECO:0000353); intact:EBI-969909